Relations of Homo sapiens U2AF1 in Comparative Toxicogenomics Database, through Pathway Commons
Pathway Commons computed the links between genes from records about chemicals. Many just mean that two genes share a chemical or a treatment in the cited papers.

U2AF1 has its state changed by ABCB1 [PMID 25728017, 28903495]; ALAD [PMID 16341691, 19515364, 20510440, 28903495, 30025905, 30081045]; ALDH2 [PMID 28212632, 28903495]; BACH1 [PMID 28903495, 36096218]; GCLM [PMID 25728017, 28903495]; GSTT1 [PMID 25728017, 28903495]; HECTD4 [PMID 28212632, 28903495]; MT2A [PMID 22005883, 28903495]; MYL2 [PMID 28212632, 28903495]; OGA; SLC11A2 [PMID 25483413, 28903495]; SLC4A7 [PMID 17687451, 28903495]; STIM1 [PMID 24953315, 28903495]; TRPC1 [PMID 24953315, 28903495]; VDR [PMID 19515364, 20692022, 23433214, 28903495].
U2AF1 is affected by 4,4'-sulfonyldiphenol [PMID 34186270]; Bisphenol B [PMID 34186270]; Selenium [PMID 19244175]; Vitamin E [PMID 19244175]; acrolein [PMID 32699268]; aflatoxin B1 [PMID 27153756]; alpha-pinene [PMID 32699268]; atrazine [PMID 22378314]; benzo[a]pyrene [PMID 27901495]; bisphenol A [PMID 33221593, 36232920]; cyclosporin A [PMID 20106945]; cytarabine [PMID 21198554]; disodium selenite [PMID 18175754]; enzyme inhibitor [PMID 23301498]; lead(0) [PMID 28903495]; methotrexate [PMID 24449571]; methylparaben [PMID 31745603]; ozone [PMID 32699268]; paracetamol [PMID 21420995, 29067470]; ribonucleotide; silicon dioxide [PMID 23806026]; temozolomide [PMID 31758290]; volatile organic compound [PMID 32699268].